Disease: Split-hand/foot malformation
KEGG disease H00471
Category: Congenital malformation

Split hand/foot malformation (SHFM) is a congenital limb malformation characterized by median clefts of hands and foot. Disrupted formation of the apical ectodermal ridge during development results in central ray deficiency in SHFM patients.

[Genes]
(SHFM1/1D) DLX5 (distal-less homeobox 5)
(SHFM4) TP63 (tumor protein p63)
(SHFM6) WNT10B (Wnt family member 10B)
(SFMMP) MAP3K20 (mitogen-activated protein kinase kinase kinase 20)

[Pathways]
MAPK signaling pathway (hsa04010)
Wnt signaling pathway (hsa04310)

[Networks]
WNT signaling (nt06505)
MAPK signaling (nt06526)

[Classification]
Human diseases in ICD-11 classification > 20 Developmental anomalies > Structural developmental anomalies primarily affecting one body system > Structural developmental anomalies of the skeleton > LB99  Reduction defects of upper limb
Human diseases in ICD-11 classification > 20 Developmental anomalies > Structural developmental anomalies primarily affecting one body system > Structural developmental anomalies of the skeleton > LB9A  Reduction defects of lower limb
Pathway-based classification of diseases > Signal transduction > nt06526  MAPK signaling
Pathway-based classification of diseases > Signal transduction > nt06505  WNT signaling

[Comment]
SHFM1D refers to split-hand/foot malformation 1 with sensorineural hearing loss.
SFMMP refers to split-foot malformation with mesoaxial polydactyly.

[Cross-references]
ICD-11: LB99.8 LB9A.6
MeSH: C574275 C565647 C565344 C567616
OMIM: 183600 220600 605289 225300 616890

[References]
Elliott AM et al. Split hand foot malformation (SHFM). Clin Genet 68:501-5 (2005) doi:10.1111/j.1399-0004.2005.00530.x
Basel D et al. The expanding panorama of split hand foot malformation. Am J Med Genet A 140:1359-65 (2006) doi:10.1002/ajmg.a.31304
Duijf PH et al. Pathogenesis of split-hand/split-foot malformation. Hum Mol Genet 12 Spec No 1:R51-60 (2003) doi:10.1093/hmg/ddg090
Wang X et al. Exome sequencing reveals a heterozygous DLX5 mutation in a Chinese family with autosomal-dominant split-hand/foot malformation. Eur J Hum Genet 22:1105-10 (2014) PMID:24496061 [SHFM1]
Shamseldin HE et al. Identification of a novel DLX5 mutation in a family with autosomal recessive split hand and foot malformation. J Med Genet 49:16-20 (2012) PMID:22121204 [SHFM1D]
Ianakiev P et al. Split-hand/split-foot malformation is caused by mutations in the p63 gene on 3q27. Am J Hum Genet 67:59-66 (2000) PMID:10839977 [SHFM4]
Khan S et al. A novel homozygous missense mutation in WNT10B in familial split-hand/foot malformation. Clin Genet 82:48-55 (2012) PMID:21554266 [SHFM6]
Spielmann M et al. Exome sequencing and CRISPR/Cas genome editing identify mutations of ZAK as a cause of limb defects in humans and mice. Genome Res 26:183-91 (2016) PMID:26755636 [SFMMP]
